MNXR160662: Transport of PhePhe, Extracellular

Reaction: PMF [side 1] + Phenylalanyl-Phenylalanine [side 1] = PMF [side 2] + Phenylalanyl-Phenylalanine [side 2]
Mass and charge balanced. Transport between compartments.
Compounds:
- PMF (MNXM01; mnx:PMF), H, charge 1, SMILES [H+]
- Phenylalanyl-Phenylalanine (MNXM1371315; biggM:phephe), C18H20N2O3, charge 0, SMILES N[C@H](CC1=CC=CC=C1)C(=O)N[C@@H](CC1=CC=CC=C1)C(=O)O

The same reaction in each source database:
- BiGG PHEPHEt (Transport of PhePhe, Extracellular): H+ [cytosol] + Phenylalanyl-Phenylalanine [cytosol] = H+ [extracellular] + Phenylalanyl-Phenylalanine [extracellular]
- VMH PHEPHEt: h [extracellular] + Phenylalanyl-Phenylalanine [extracellular] => h [cytosol] + Phenylalanyl-Phenylalanine [cytosol]
